# aminodeoxyfutalosine synthase
KEGG ortholog K18285
Symbol: mqnE
EC: 2.5.1.120

[Reactions catalysed]
* S-Adenosyl-L-methionine + 3-[(1-Carboxyvinyl)oxy]benzoate + H2O <=> 6-Amino-6-deoxyfutalosine + L-Methionine + HCO3- (R10667)

[Pathways]
* Ubiquinone and other terpenoid-quinone biosynthesis (map00130)
* Metabolic pathways (map01100)
* Biosynthesis of secondary metabolites (map01110)
* Biosynthesis of cofactors (map01240)

[Modules]
* Menaquinone biosynthesis, futalosine pathway (M00930)
* Menaquinone biosynthesis, modified futalosine pathway (M00931)

[Functional classification]
* Enzymes > 2. Transferases > 2.5  Transferring alkyl or aryl groups, other than methyl groups > 2.5.1  Transferring alkyl or aryl groups, other than methyl groups (only sub-subclass identified to date) > 2.5.1.120  aminodeoxyfutalosine synthase

[Cross-references]
* COG: COG1060

[References]
* Mahanta N et al. Menaquinone biosynthesis: formation of aminofutalosine requires a unique radical SAM enzyme. J Am Chem Soc 135:15318-21 (2013) doi:10.1021/ja408594p
